Relations of Homo sapiens CASP3 in Comparative Toxicogenomics Database, through Pathway Commons (part 1 of 4)
This database curates links between chemicals and genes. Its gene-to-gene pairs are inferred by rule, often only because both genes are linked to the same chemical, so the cited papers may not show a direct effect.

CASP3 catalyses a step that precedes the step catalysed by IL1B [PMID 16945329].
CASP3 changes the state of ATP5PF [PMID 15949477, 16945329]; BCL2 [PMID 16945329, 17136320]; BID [PMID 16945329, 19464277, 23660334]; CASP7; CASP8 [PMID 17013758]; CASP9 [PMID 17013758, 18594523]; CTNNB1 [PMID 10748026]; GSDME [PMID 11297734, 17083569, 18223688, 18346456, 22493364, 28045099 and 15 more]; IL2 [PMID 16945329, 22429591]; KRT18; LIG1 [PMID 16906506]; MMP2 [PMID 11929863, 16945329, 17561096]; PARP1 [PMID 7774019, 16945329, 24100277]; PRKCD [PMID 8976194]; PRNP [PMID 16945329, 19697239]; PTK2 [PMID 9642276, 16124896, 16443926, 16937080, 16945329, 17888894 and 6 more]; RB1; TP53 [PMID 16945329, 17136320, 22886373]; XIAP [PMID 20856198].
CASP3 controls consumption of ethanol [PMID 16945329].
CASP3 controls expression of FAS [PMID 29307546]; FASLG [PMID 29307546]; PPARG [PMID 16945329].
CASP3 controls production of reactive oxygen species [PMID 16945329].
CASP3 has its expression controlled by ADM2 [PMID 34434487]; APP; AR [PMID 27132804]; ATF4 [PMID 32569804]; BCL2 [PMID 11577002]; BMF [PMID 25321483]; BMP10 [PMID 31712309]; CAT [PMID 28237877, 29984871, 34850538]; CDKN1A [PMID 20974702]; CLU [PMID 15538973]; CNR2; CSF2 [PMID 16174796]; CTNNB1 [PMID 34434487]; CYP1B1 [PMID 24239969]; CYP3A5 [PMID 26302866]; DAPK1 [PMID 37346933]; DDAH2 [PMID 32135237]; DFFB [PMID 31401084]; DNM1L [PMID 29241732, 31253394, 37084995]; EEF1A2 [PMID 37051183]; ELAVL1 [PMID 31253394]; EOMES [PMID 27539959]; EPO [PMID 18711747]; ESR1 [PMID 29134746]; ESR2 [PMID 20623183].
CASP3 has its expression controlled by FBP1 [PMID 28624442]; FGF2 [PMID 37664457]; GADD45A [PMID 25469469]; GAST [PMID 15387324]; GPR4 [PMID 34293432]; GSK3B [PMID 20540935]; HMOX1 [PMID 26542248]; HSPA1A [PMID 20540935]; HSPA5 [PMID 19017364]; ID1 [PMID 31079498]; IFNG; IGF1 [PMID 28886972, 31226463]; IL1B; IL24 [PMID 12883035, 15713900]; INS [PMID 28628672]; JAK2; LEP [PMID 23850738]; LY96 [PMID 28063877]; MAP3K20 [PMID 29105997]; MAPK1; MAPK3 [PMID 34173702]; MFGE8; MFN2 [PMID 25416777]; MIR145 [PMID 30639269]; MIR182 [PMID 34560092].
CASP3 has its expression controlled by MIR184 [PMID 35690295]; MIR200A [PMID 32016794]; MIR22 [PMID 28161397]; MIR330 [PMID 33049095]; MIR337 [PMID 34697729]; MIR376A1 [PMID 23373993]; MIR410 [PMID 37164308]; MIRLET7A1 [PMID 30713602]; MT2A [PMID 23664956]; NDRG1 [PMID 24532803]; NFE2L2 [PMID 22736252, 23994065]; NORAD [PMID 37406984]; NR4A1 [PMID 19912993]; ORAI1 [PMID 32844545]; PARP1 [PMID 28444915]; PDCD5 [PMID 20693715]; PGAM5 [PMID 29241732]; PRKN [PMID 26070385, 28673964]; PRNCR1 [PMID 33049095]; RAD51 [PMID 27989139]; RHPN1-AS1; SIRT1 [PMID 31082419]; SKP2 [PMID 34697729]; SOD2 [PMID 25330300, 31175926]; TGFB1 [PMID 28342888, 35142421].
CASP3 has its expression controlled by THRA [PMID 32223187]; TLR4 [PMID 34481870]; TLR9 [PMID 28363843]; TNF [PMID 23627780]; TNFRSF10B [PMID 30817944]; TNFSF10 [PMID 20403343, 29792947, 30817944]; TP53 [PMID 27989139]; TRPM2 [PMID 27957685]; TXN [PMID 32203791, 36812960]; USP39 [PMID 34822033]; VDAC1 [PMID 30136359].
CASP3 has its state changed by A2M [PMID 15369734, 20138251, 20593179, 23041229, 25720493, 27262837 and 1 more]; ABCA1 [PMID 15983222, 20655299, 22022523, 28275691, 35385781]; ABCB1 [PMID 9815696, 10617675, 11779855, 12526924, 12672908, 12874837 and 158 more]; ABCB6 [PMID 19464277, 21266531, 23660334, 26884717]; ABCC1 [PMID 10477740, 11146441, 11304686, 11739184, 12018890, 12088114 and 98 more]; ABCC10 [PMID 14726646, 15492279, 15753396, 16051289, 16168113, 16170024 and 11 more]; ABCC11 [PMID 18483502, 20718756, 23836430]; ABCC2 [PMID 10222263, 15126337, 15864128, 16946128, 18483502, 20554909 and 21 more]; ABCC4 [PMID 10741713, 11875713, 18364470, 18483502, 19464277, 21483698 and 7 more]; ABCG2 [PMID 11779855, 12140745, 12869632, 12948851, 15555623, 15557793 and 121 more]; ABCG5 [PMID 15696852, 28275691, 35385781]; ABCG8 [PMID 15696852, 28275691, 35385781]; ACE [PMID 14738173, 25094029]; ACHE [PMID 17542780, 19292871, 20338155, 30080993]; ACO2 [PMID 19464277, 23660334, 26884717]; ACVRL1 [PMID 34524572]; ADCYAP1 [PMID 19926922, 23482746]; ADCYAP1R1 [PMID 19926922, 23482746]; ADH1B [PMID 15499379, 35158046]; ADH1C [PMID 15138216, 35158046]; ADH4 [PMID 19182438, 35158046]; ADIPOQ [PMID 15615701, 18931039, 19081562, 19095654, 19347870, 19464277 and 11 more]; ADRB2 [PMID 17369603, 25094029]; AGER [PMID 20372816, 28275691, 35385781]; AGL [PMID 17309078, 18004065, 22524206, 23453443, 24349266, 24451382 and 8 more].
CASP3 has its state changed by AGT [PMID 10222263, 15123525, 15126337, 16531806, 16940222, 17709902 and 16 more]; AGTR1 [PMID 16946128, 20554909, 26472149, 26599707, 26867688, 27187980 and 10 more]; AHCY [PMID 18487201, 29250709, 31885769]; AHR [PMID 8738555, 17309078, 17669606, 18004065, 19464277, 21753779 and 18 more]; AKR1B1 [PMID 11779855, 15555623, 15557793, 15703961, 15799720, 15868924 and 86 more]; AKR1C3 [PMID 9989825, 10936186, 12672908, 14505808, 14753751, 15242773 and 43 more]; AKR1C4 [PMID 21570127, 23482746]; AKR7A2 [PMID 9989825, 10936186, 12140745, 12672908, 14505808, 14753751 and 41 more]; AKT1 [PMID 14990993, 16985072, 21655183, 25094029, 31874162, 32802178 and 2 more]; ALAD [PMID 16051694, 16341691, 19515364, 20510440, 25728017, 25963508 and 9 more]; ALB [PMID 9989825, 10936186, 11961005, 12672908, 14505808, 14753751 and 39 more]; ALDH1A1 [PMID 15703382, 16135400, 16242776, 16291826, 16568081, 16826196 and 8 more]; ALDH1A2 [PMID 10862743, 12547725, 15703382, 16135400, 16166285, 16242776 and 16 more]; ALDH1A3 [PMID 15703382, 16135400, 16207763, 16242776, 16291826, 16568081 and 13 more]; ALDH2 [PMID 10940605, 16322078, 17263905, 21187080, 24825450, 25263579 and 7 more]; ALK [PMID 20576349]; ALOX5 [PMID 9989825, 10698703, 10936186, 12672908, 14505808, 14753751 and 34 more]; ALPK1 [PMID 27542954]; AMPD2 [PMID 11570579, 16469385, 25496463]; ANXA1 [PMID 21777521, 25094029]; ANXA4 [PMID 24150977, 25846798]; AOC3 [PMID 9989825, 10936186, 12672908, 14505808, 14753751, 15242773 and 34 more]; APEX1 [PMID 19464277, 23370007, 23660334, 26884717]; APOA1 [PMID 15983222, 19797938, 23041272, 25204422, 28275691, 35385781]; APP [PMID 9989825, 10936186, 12192006, 12672908, 14505808, 14753751 and 63 more].
CASP3 has its state changed by AQP7 [PMID 11972053, 14674888, 17553788, 20083129, 22387748, 23396362 and 3 more]; AQP9 [PMID 10477740, 11146441, 11304686, 11739184, 11972053, 12148893 and 94 more]; AR [PMID 17325745, 19464277, 23660334, 26884717]; ARID5B [PMID 18483502, 23836430, 24712521]; AS3MT [PMID 14674888, 17553788, 20083129, 22387748, 22868225, 22955273 and 9 more]; ASRGL1 [PMID 33347704]; ATF3 [PMID 22003962, 26917416, 34999051, 35061333]; ATF4 [PMID 27323860]; ATF6 [PMID 27323860]; ATG5 [PMID 16917840, 19464277, 23660334, 23997112, 25943029, 26884717 and 3 more]; ATG7 [PMID 20593179, 23912912, 30025493]; ATM [PMID 21184746]; ATOX1 [PMID 23793354, 29115570, 32278528]; ATP13A2 [PMID 19464277, 22265822, 23660334, 26884717]; ATP7A [PMID 9989825, 10936186, 11350187, 12672908, 14505808, 14753751 and 46 more]; ATP7B [PMID 12140745, 16549536, 18594523, 23793354, 24036456, 24368744 and 3 more]; B2M [PMID 16841247, 19464277, 21864514, 23660334, 26884717, 27916511 and 1 more]; BACE1-AS [PMID 35481549]; BACH1 [PMID 29115570, 30738203, 33242459, 35300571, 36096218, 37397918]; BAD [PMID 9765224, 14673001, 15470142, 15936998, 16440330, 16890224 and 1 more]; BAX [PMID 11723234, 12203115, 21983885, 22278385, 36460225]; BBC3 [PMID 26524635, 35022897, 35259468, 36460225]; BBOX1 [PMID 21439360, 32478940]; BCHE [PMID 17542780, 19292871, 30080993]; BCL2 [PMID 8840993, 11723234, 12170773, 15449323, 15516989, 15538973 and 17 more].
CASP3 has its state changed by BCL2L1 [PMID 8840993, 19366808, 19716835, 20104024]; BCL2L11 [PMID 9765224, 14673001, 15470142, 15936998, 16440330, 16890224 and 3 more]; BCL9 [PMID 31112718]; BDNF [PMID 10222263, 15126337, 17172126]; BECN1 [PMID 16917840, 19464277, 22842577, 22869613, 23660334, 25943029 and 2 more]; BGN [PMID 12140745, 16322078, 17263905, 18594523, 21187080, 24036456 and 2 more]; BICD1 [PMID 16946128, 20554909, 26472149, 26867688, 27187980, 30698894 and 10 more]; BID [PMID 19054763, 19423619]; BIRC5 [PMID 36623716, 36807944]; BMI1 [PMID 12140745, 18594523, 19464277, 21311599, 21445297, 23660334 and 2 more]; BMP15 [PMID 15615701, 19095654, 19347870, 21732360, 22366471, 24954032 and 2 more]; BMP2 [PMID 15615701, 19095654, 19347870, 20639315, 21732360, 23313114 and 4 more]; BRCA1 [PMID 19464277, 22192953, 23660334, 26884717]; BRF1 [PMID 31645432]; CA1 [PMID 16472982, 16799065, 19887557, 23720494, 29115570]; CALM1 [PMID 16935404]; CALM2 [PMID 36460225]; CALY [PMID 15198987, 17603292, 30753204]; CAMK2G [PMID 36207783]; CAPN1 [PMID 35525317]; CAPN2 [PMID 35525317]; CASP8 [PMID 8700869, 9765224, 14673001, 15470142, 15936998, 16200196 and 6 more]; CASP9 [PMID 8700869, 9390557, 9922454, 10206961, 12011067, 15573119 and 4 more]; CAT [PMID 7491977, 9825118, 9989825, 10899936, 10936186, 11297530 and 88 more]; CAV1 [PMID 10222263, 15126337, 18296501].
CASP3 has its state changed by CAV3 [PMID 19221014, 28275691, 35385781]; CBS [PMID 21951228, 26422756]; CCAR1 [PMID 21903591, 30769864]; CCL11 [PMID 12797483, 19464277, 23660334, 26884717]; CCL5 [PMID 12797483, 19464277, 23660334, 26884717]; CD28 [PMID 10222263, 14607919, 15126337, 19464277, 23660334, 26884717]; CD36 [PMID 21467747, 22976841, 26844784, 31588057, 34006824, 34303733 and 3 more]; CD40LG [PMID 19464277, 22295117, 23660334, 26884717, 27634759]; CDH13 [PMID 16946128, 20554909, 26472149, 26867688, 27187980, 30476760 and 10 more]; CDIP1 [PMID 35481549]; CDKN1A [PMID 18483502, 28757460]; CES1 [PMID 17283156, 17653094, 18499340, 18636160, 19540902, 19720122 and 2 more]; CES2 [PMID 8930175, 11716702, 12171891, 15592324, 16203781, 16271446 and 8 more]; CETP [PMID 28275691, 35385781]; CFTR [PMID 20372086]; CGA [PMID 15615701, 19095654, 19347870, 19501113, 20378682, 20926582 and 8 more]; CGB3 [PMID 8263139, 15615701, 16085667, 18191855, 18832102, 19095654 and 20 more]; CGB5 [PMID 8263139, 15615701, 16085667, 18191855, 18832102, 19095654 and 20 more]; CGB8 [PMID 8263139, 15615701, 16085667, 18191855, 18832102, 19095654 and 20 more]; CITED2 [PMID 21660965]; CLDN3 [PMID 23053666, 23793354, 29115570]; CLDN4 [PMID 23053666, 23793354, 29115570]; COMT [PMID 15288375, 15377160, 15615701, 19095654, 19347870, 21732360 and 4 more]; CP [PMID 12572680, 16322078, 17263905, 20801540, 21187080, 24825450 and 2 more]; CPD [PMID 10222263, 15126337, 21688280].
CASP3 has its state changed by CPS1 [PMID 10222263, 14718356, 15126337]; CRH [PMID 17170093, 23482746]; CSF1 [PMID 8193360, 10222263, 11570579, 15126337]; CSF1R [PMID 7884313, 10222263, 15126337]; CSF2 [PMID 8193360, 9989825, 10222263, 10936186, 12672908, 14505808 and 37 more]; CSF3 [PMID 10477740, 11146441, 11304686, 11739184, 12148893, 12480548 and 80 more]; CSNK2A1 [PMID 37156403]; CTH [PMID 18029544, 26422756]; CTSL [PMID 14674888, 17553788, 20083129, 22387748, 23396362, 23968587 and 3 more]; CUL2 [PMID 31645432]; CX3CL1 [PMID 18292196, 23482746]; CXCL2 [PMID 21271225]; CXCL8 [PMID 12140745, 16041517, 18594523, 24036456, 24954032, 28238931 and 5 more]; CYCS [PMID 9390557, 9922454, 10206961, 12011067, 15573119, 20638373 and 1 more]; CYP11A1 [PMID 11502818, 15819722, 23482746]; CYP19A1 [PMID 9435150, 15615701, 16024248, 16030167, 16054388, 16569475 and 10 more]; CYP1A1 [PMID 9706865, 9989825, 10936186, 12005112, 12140745, 12672908 and 93 more]; CYP1A2 [PMID 9989825, 10936186, 12005112, 12140745, 12401345, 12672908 and 95 more]; CYP1B1 [PMID 15276085, 15479032, 15486995, 15720144, 15958554, 16158945 and 12 more]; CYP26A1 [PMID 15703382, 16135400, 16242776, 16291826, 16568081, 16826196 and 8 more]; CYP26B1 [PMID 15703382, 16135400, 16242776, 16291826, 16568081, 16826196 and 8 more]; CYP27A1 [PMID 12531903, 28275691, 35385781]; CYP2A13 [PMID 22743290, 31629065]; CYP2A6 [PMID 10779637, 11376561, 12414664, 15120327, 15282376, 15996812 and 23 more]; CYP2B6 [PMID 16243959, 16946128, 19545618, 19928967, 20554909, 22210228 and 21 more].
CASP3 has its state changed by CYP2C18 [PMID 16243959, 30871965, 31629065]; CYP2C19 [PMID 9714305, 12140745, 15615701, 15843039, 16243959, 16946128 and 38 more]; CYP2C8 [PMID 15155557, 16243959, 17286541, 28478157, 30871965, 31629065]; CYP2C9 [PMID 9989825, 10936186, 12672908, 14505808, 14726986, 14753751 and 40 more]; CYP2D6 [PMID 9989825, 10936186, 12140745, 12672908, 14505808, 14726986 and 85 more]; CYP2E1 [PMID 9989825, 10222263, 10498651, 10573527, 10936186, 12140745 and 62 more]; CYP3A4 [PMID 9989825, 10936186, 12140745, 12672908, 14505808, 14609740 and 84 more]; CYP3A5 [PMID 12140745, 15777082, 15816534, 16243959, 18594523, 19464277 and 16 more]; CYP3A7 [PMID 16243959, 30871965, 31629065]; CYP4A11 [PMID 9989825, 10936186, 12672908, 14505808, 14753751, 15242773 and 36 more]; CYP4F2 [PMID 20301194, 25747538]; CYP7A1 [PMID 28275691, 30709899, 35385781]; DAPK2 [PMID 28978663]; DCXR [PMID 9989825, 10936186, 12672908, 14505808, 14753751, 15242773 and 34 more]; DDAH2 [PMID 10222263, 15126337, 19464277, 23660334, 26884717, 32135237]; DDC [PMID 11445284, 29250709, 31885769]; DDIT3 [PMID 21067863, 24612139, 27323860, 30482226, 34214594, 34999051]; DEK [PMID 12140745, 17309078, 18004065, 18594523, 22524206, 23453443 and 11 more]; DFFB [PMID 19464277, 23660334, 26884717, 31401084]; DHCR24 [PMID 23042211, 28275691, 35385781]; DHCR7 [PMID 15896653, 16446309, 28275691, 35385781]; DHFR [PMID 21310277, 27113042, 28639913, 29250709]; DIABLO [PMID 11230124, 11257231, 15650747, 20045437, 31699976]; DICER1 [PMID 25940438]; DIO1 [PMID 16131326, 16935842, 17105838, 21565810, 23397585, 32223187].
CASP3 has its state changed by DIO2 [PMID 23397585, 26004626, 32223187]; DIO3 [PMID 23397585, 32223187]; DISC1 [PMID 15198987, 17603292, 26754951]; DUSP1 [PMID 21911040, 25094029]; EDN1 [PMID 10100047, 10222263, 11187978, 11570579, 15126337]; EEF1A2 [PMID 35594436, 37051183]; EGF [PMID 1502195, 16472982, 16799065, 17805209, 19437449, 19464277 and 6 more]; EGFR [PMID 19625624, 20138251, 20593179, 23041229, 27639429]; EGR1 [PMID 12517959, 19464277, 21271225, 23660334, 26884717]; EIF2AK3 [PMID 27323860]; ELANE [PMID 10843967, 11919081, 19464277, 23660334, 26884717]; EPO [PMID 12140745, 12200812, 18594523, 19464277, 22013135, 23660334 and 2 more]; ERCC6 [PMID 24962570, 25440059, 26712469]; ERN1 [PMID 27323860]; ESR1 [PMID 10222263, 15126337, 15615701, 16061840, 16785314, 16809017 and 45 more]; ESR2 [PMID 19464277, 20463317, 21732360, 23660334, 26884717]; ESRRA [PMID 15615701, 19095654, 19347870, 20351196, 21732360, 24954032 and 2 more]; F2 [PMID 2125206, 8408661, 10222263, 15126337, 22207716, 22244921 and 2 more]; F2R [PMID 22207716, 23482746]; F2RL3 [PMID 22207716, 23482746]; F3 [PMID 18246814, 18278454]; FADD [PMID 9765224, 12482751, 14673001, 15470142, 15572759, 15936998 and 4 more]; FADS1 [PMID 19540902, 19720122, 27916511]; FADS2 [PMID 11916926]; FAM168A [PMID 21334329].
CASP3 has its state changed by FAM66C [PMID 17309078, 18004065, 22524206, 23453443, 24349266, 24451382 and 8 more]; FAS [PMID 15958570, 17056233, 19633536, 23850732, 34953944]; FASLG [PMID 17574045, 18977016]; FBXO22 [PMID 34182063]; FBXW7 [PMID 24457827]; FDFT1 [PMID 17483544, 28275691, 35385781]; FGF19 [PMID 28275691, 30996006, 35385781]; FGF20 [PMID 12360478, 25094029]; FGF21 [PMID 15902306, 17309078, 18004065, 22524206, 23453443, 24349266 and 8 more]; FGF8 [PMID 15615701, 19095654, 19347870, 21732360, 24954032, 34318539 and 1 more]; FGF9 [PMID 15615701, 19095654, 19347870, 21732360, 22798350, 22872763 and 4 more]; FGFR2 [PMID 31207222]; FLG [PMID 24380925, 24706461, 28525834, 31745603]; FLOT1 [PMID 22669515, 27616297, 30698894, 32223187, 34843873]; FLOT2 [PMID 22669515, 27616297, 30698894, 32223187, 34843873]; FN1 [PMID 17395008, 19464277, 23660334, 26884717]; FOLR1 [PMID 19732866, 27113042, 28639913, 29250709]; FOXO3 [PMID 35259468]; FSHB [PMID 8263139, 15615701, 17028438, 17099214, 17656051, 18325989 and 30 more]; FTH1 [PMID 18931039, 19464277, 23660334, 26884717, 27916511, 31678598]; FTL [PMID 16822677, 27916511, 31678598]; FTMT [PMID 21616139, 27916511, 31678598]; FUNDC1 [PMID 32001317]; FXN [PMID 16120311, 27916511, 31678598]; G3BP1 [PMID 17309078, 18004065, 22524206, 23453443, 24349266, 24451382 and 8 more].
CASP3 has its state changed by GADD45G [PMID 19464277, 23313378, 23660334, 26884717]; GBA1; GCLC [PMID 11673643, 12140745, 12504668, 16264267, 16478757, 16597613 and 53 more]; GCLM [PMID 10222263, 12140745, 12975258, 15126337, 17724089, 18560528 and 13 more]; GDF9 [PMID 15615701, 19095654, 19347870, 21732360, 22366471, 24954032 and 2 more]; GDNF [PMID 12213621, 15198987, 17603292]; GEMIN4 [PMID 16946128, 20554909, 26472149, 26867688, 27187980, 30698894 and 9 more]; GH1 [PMID 17311540, 17324600, 29250709, 31885769]; GJA1 [PMID 34785303]; GJB1 [PMID 23747833]; GJB2 [PMID 23747833]; GLRX3 [PMID 19464277, 23660334, 26884717]; GNAQ [PMID 22733540]; GNAS [PMID 21255191]; GNRH1 [PMID 19261682, 23482746]; GPER1 [PMID 20153348]; GPX1 [PMID 8824885, 9989825, 10936186, 12672908, 14505808, 14753751 and 34 more]; GPX4 [PMID 15496407]; GRB14 [PMID 16946128, 20554909, 26472149, 26867688, 27187980, 27281273 and 10 more]; GSDME [PMID 34655567]; GSK3B [PMID 12140745, 18594523, 24036456, 25246272, 30302821]; GSN [PMID 15213223]; GSS [PMID 12140745, 18487201, 18594523, 21967774, 24036456, 29115570]; GSTA1 [PMID 12140745, 16890185, 18594523, 19515364, 20672371, 20933509 and 4 more]; GSTA3 [PMID 18426392, 23482746, 23650189].
CASP3 has its state changed by GSTM1 [PMID 12140745, 18594523, 19515364, 20672371, 20933509, 21925487 and 4 more]; GSTM2 [PMID 10905636, 25094029]; GSTM3 [PMID 10905636, 25094029]; GSTO1 [PMID 12928150, 14674888, 16930657, 17553788, 20083129, 22387748 and 4 more]; GSTP1 [PMID 14609740, 16388830, 16946128, 18560528, 19515364, 20554909 and 25 more]; GSTT1 [PMID 19515364, 21967774, 25728017, 29115570, 30738203, 33242459 and 2 more]; HAMP [PMID 16460831, 16648237, 27916511, 31678598]; HBB [PMID 19464277, 23660334, 26884717, 29255069]; HBEGF [PMID 19193634, 19464277, 23660334, 26884717]; HCAR2 [PMID 15703382, 16135400, 16242776, 16291826, 16386710, 16568081 and 8 more]; HCAR3 [PMID 15703382, 16135400, 16242776, 16291826, 16386710, 16568081 and 8 more]; HECTD4 [PMID 28212632, 29115570, 30738203, 33242459, 35300571, 37397918]; HFE [PMID 10085150, 12393473, 16051694, 16823846, 16841247, 16877869 and 8 more]; HGF [PMID 31313457]; HIF1A [PMID 20042640, 25094029, 34717917, 35248696]; HK2 [PMID 32619556]; HLA-DRB1 [PMID 10222263, 15126337, 17075829]; HMGCR [PMID 23063590, 28275691, 35385781]; HMOX1 [PMID 10222263, 12140745, 12690112, 15126337, 15198987, 15226216 and 39 more]; HNF1B [PMID 17309078, 18004065, 22524206, 23453443, 24349266, 24451382 and 8 more]; HOXA-AS2 [PMID 32048402]; HPGD [PMID 19584167, 25094029]; HRAS [PMID 14971653, 15831465, 17301063, 19464277, 19556603, 22307971 and 5 more]; HRH2 [PMID 17273750, 20127008]; HSD11B1 [PMID 14976352, 19054763, 21362627, 21453287, 22178905].
CASP3 has its state changed by HSD17B1 [PMID 15615701, 16054388, 18855374, 19095654, 19347870, 21732360 and 3 more]; HSD17B12 [PMID 15615701, 16166196, 17280614, 17641292, 19095654, 19347870 and 4 more]; HSD17B2 [PMID 15615701, 16054388, 19095654, 19347870, 21732360, 24954032 and 2 more]; HSD17B4 [PMID 15615701, 16054388, 19095654, 19347870, 21732360, 24954032 and 2 more]; HSD17B7 [PMID 15615701, 16054388, 19095654, 19347870, 21732360, 24954032 and 2 more]; HSD3B1 [PMID 16054388, 23482746]; HSF1 [PMID 22496356]; HSPA1A [PMID 16041517, 24954032, 30659931, 31568845, 31730894, 32061149 and 3 more]; HSPA1B [PMID 16472982, 16513158, 16799065, 19887557, 29115570]; HSPA5 [PMID 20138251, 20593179, 23041229, 25720493, 27234046]; HSPD1 [PMID 19464277, 20351780, 23660334, 26884717]; HTATIP2 [PMID 16799960]; HTN3 [PMID 9989825, 10936186, 12672908, 14505808, 14753751, 15242773 and 34 more]; IAPP [PMID 9989825, 10936186, 12672908, 14505808, 14753751, 15242773 and 34 more]; IDH1 [PMID 26951332]; IER5 [PMID 27186303]; IFNA1 [PMID 10779637, 12414664, 15120327, 15282376, 15996812, 16005709 and 26 more]; IFNA13 [PMID 10779637, 12414664, 15120327, 15282376, 15996812, 16005709 and 26 more]; IFNA2; IFNB1 [PMID 16826196, 19464277, 23660334, 26884717]; IFNG [PMID 9989825, 10205001, 10222263, 10779637, 10936186, 11161985 and 82 more]; IGF1 [PMID 1332906, 9989825, 10936186, 11570579, 12672908, 14505808 and 69 more]; IGF2 [PMID 15615701, 19095654, 19347870, 21732360, 24055520, 24954032 and 2 more]; IL10 [PMID 7582491, 12548226, 25094029]; IL13 [PMID 9989825, 10936186, 12672908, 14505808, 14753751, 15242773 and 34 more].
CASP3 has its state changed by IL18 [PMID 19464277, 19561311, 23660334, 26884717]; IL1A [PMID 1502195, 8218930, 9278552, 10222263, 15126337, 15167967 and 7 more]; IL1B [PMID 1502195, 1515551, 7519435, 7582491, 8903404, 8982730 and 104 more]; IL1F10 [PMID 16946128, 20554909, 26472149, 26867688, 27187980, 30698894 and 10 more]; IL1RN [PMID 16946128, 20554909, 26472149, 26867688, 27187980, 30698894 and 10 more]; IL4 [PMID 10222263, 12115740, 15126337, 19464277, 23660334, 26884717 and 1 more]; IL5 [PMID 10222263, 12797483, 15126337, 18206661, 19464277, 23660334 and 1 more]; IL6 [PMID 12690112, 16472982, 16513158, 16799065, 16946128, 19464277 and 26 more]; IL7R [PMID 35303175]; ING4 [PMID 21052098]; INS [PMID 2173694, 3511099, 7956951, 8725009, 8895337, 9589670 and 97 more]; IRS1 [PMID 10591678, 28275691, 35385781]; ITPK1 [PMID 12925536]; KCND2 [PMID 17309078, 18004065, 22524206, 23453443, 24349266, 24451382 and 8 more]; KCNQ1 [PMID 16946128, 20554909, 26472149, 26867688, 27187980, 27281273 and 10 more]; KEAP1 [PMID 12140745, 18594523, 21972102, 24036456]; KHK [PMID 19158351, 19464277, 23660334, 26884717]; KISS1 [PMID 32043704]; KLF4 [PMID 12140745, 18594523, 21833590, 24036456]; KLF5 [PMID 32173973]; KNG1 [PMID 10222263, 10535458, 12672649, 15126337]; KPNA4 [PMID 36515797]; KRAS [PMID 27222248]; LAT2 [PMID 19464277, 23660334, 26884717, 32587277]; LCAT [PMID 4847537].
CASP3 has its state changed by LDHA [PMID 19464277, 20133848, 23660334, 26884717, 27566995]; LDLR [PMID 12107554, 12477733, 16477808, 24193513, 28275691, 35385781]; LEP [PMID 9312173, 10222263, 10965932, 11342529, 15126337, 16472982 and 9 more]; LEPR [PMID 19849856, 23482746]; LGALS1 [PMID 19464277, 20695460, 23660334, 26884717]; LGALS3 [PMID 19464277, 23660334, 23994248, 26884717, 34894372]; LHB [PMID 8263139, 15615701, 16740971, 17154301, 19095654, 19347870 and 16 more]; LIG4 [PMID 18508926]; LINC00511 [PMID 34328678]; LPL [PMID 17309078, 18004065, 20628023, 22524206, 23453443, 24349266 and 8 more]; LTA; MAF1 [PMID 31645432]; MAOA [PMID 26686552, 31676321, 35202708]; MAOB [PMID 26686552, 31676321]; MAP1LC3B [PMID 20104024]; MAP2K1 [PMID 15548677, 15850772]; MAP2K4 [PMID 16707465, 19464277, 23660334, 26884717]; MAP3K20; MAPK14 [PMID 14970175, 18790767, 29414778, 33176141, 36176197]; MAPK8 [PMID 20534739, 28185768]; MARVELD1 [PMID 31205918]; MCL1 [PMID 21138867, 23082001, 24924397, 32802178, 36460225]; MCOLN1 [PMID 16472982, 16799065, 19887557, 20864526, 29115570]; MCU [PMID 34717963]; MEG3 [PMID 32057180, 34520792].
CASP3 has its state changed by MET [PMID 22729845]; MFGE8; MFN2 [PMID 19464277, 23660334, 24898700, 26884717]; MIR106B [PMID 32048402]; MIR1228 [PMID 26867688]; MIR125A [PMID 28275691, 33952798, 35385781]; MIR135B [PMID 28484287]; MIR149 [PMID 16946128, 20554909, 26472149, 26867688, 27187980, 30698894 and 10 more]; MIR152 [PMID 32583487]; MIR155 [PMID 26844784]; MIR15B [PMID 30302821]; MIR182 [PMID 16472982, 16799065, 19887557, 22045813, 29115570]; MIR183 [PMID 16472982, 16799065, 19887557, 22045813, 29115570]; MIR19A [PMID 27113042]; MIR19B1 [PMID 27113042]; MIR203A [PMID 23737871]; MIR21 [PMID 34524572]; MIR214 [PMID 35481549]; MIR23B [PMID 17309078, 18004065, 22524206, 23453443, 24349266, 24451382 and 8 more]; MIR29A [PMID 36174668]; MIR34A [PMID 25896587]; MIR363 [PMID 33857584]; MIR374A [PMID 31207222]; MIR497 [PMID 19464277, 21878650, 23660334, 26884717]; MIR630 [PMID 20145152].
CASP3 has its state changed by MIR671 [PMID 36515797]; MIR6862-1 [PMID 33414358]; MIR96 [PMID 16472982, 16799065, 19887557, 22045813, 29115570]; MPO [PMID 1666626, 12140745, 15777082, 15816534, 15843039, 17196791 and 28 more]; MSR1 [PMID 20372816, 28275691, 35385781]; MT1A [PMID 16785314, 16809017, 19442655, 19515364, 20153348, 22233731 and 21 more]; MT1M [PMID 22233731, 29115570]; MT2A [PMID 16402917, 16785314, 16809017, 19433272, 19442655, 19464277 and 34 more]; MT3 [PMID 19767621]; MT4 [PMID 19515364, 29115570]; MTHFR [PMID 7647779, 16621645, 16690736, 17115185, 18483502, 19646848 and 10 more]; MUC1 [PMID 15282376, 15970518, 17308071, 18186959, 20404319, 25053108 and 3 more]; MVK [PMID 12477733, 24073415, 28275691, 35385781]; MYC [PMID 12140745, 12226097, 17628013, 18594523, 19464277, 20620131 and 3 more]; MYCN [PMID 30672053]; MYL2 [PMID 28212632, 29115570, 30738203, 33242459, 35300571, 37397918]; N6AMT1 [PMID 21193388, 30262279]; NAMPT [PMID 15615701, 19095654, 19347870, 19464277, 20133848, 21732360 and 7 more]; NAT2 [PMID 16946128, 17309078, 18004065, 20554909, 22524206, 23453443 and 23 more]; NBDY [PMID 16472982, 16799065, 19887557, 23720494, 29115570]; NCF1 [PMID 19464277, 21742780, 23660334, 26884717]; NCF2 [PMID 19464277, 22532027, 23660334, 26884717]; NDRG1 [PMID 28906492]; NEAT1 [PMID 29575151, 34687491]; NFE2L1 [PMID 19464277, 23660334, 26884717, 32188015, 33838154].
CASP3 has its state changed by NFE2L2 [PMID 11287661, 12140745, 17157164, 18594523, 19464277, 19608619 and 23 more]; NGB [PMID 16472982, 16799065, 19154338, 19464277, 19887557, 23508993 and 5 more]; NGF [PMID 11830582, 24244623]; NGFR [PMID 11830582, 24244623]; NNMT [PMID 12140745, 18594523, 24036456, 31909875]; NOG [PMID 20639315, 23482746]; NOS1 [PMID 10206825, 10222263, 10956627, 15126337, 17098364, 25766886]; NOS2 [PMID 8975779, 9288130, 9706149, 9743513, 10188978, 10222263 and 63 more]; NOS3 [PMID 10222263, 10956627, 11740345, 12677255, 15126337, 15207323 and 13 more]; NOTCH1 [PMID 31597699]; NOX1 [PMID 19464277, 22307971, 23660334, 26884717]; NOX4 [PMID 19464277, 22433871, 23660334, 26884717, 27286880, 35302183]; NOX5 [PMID 10222263, 15126337, 18556569]; NPC1 [PMID 16174794, 22252735, 34963561]; NPM1 [PMID 25242579]; NQO1 [PMID 9343371, 9989825, 10222263, 10936186, 12140745, 12672908 and 46 more]; NR0B2 [PMID 17309078, 18004065, 22062806, 22524206, 23453443, 24349266 and 8 more]; NR1H4 [PMID 28275691, 30996006, 35385781]; NR1I2 [PMID 17309078, 18004065, 22524206, 23453443, 24204015, 24349266 and 9 more]; NR1I3 [PMID 19464277, 23660334, 26884717, 32428594]; NR4A1 [PMID 20660371, 21319187]; NR5A1 [PMID 20045459, 23482746]; NR5A2 [PMID 29515023]; NRF1 [PMID 19464277, 21401886, 23660334, 26884717]; NUPR1 [PMID 16822955, 17309078, 18004065, 22524206, 23453443, 24349266 and 8 more].